A330069E16Rik (MGI:MGI:3583899)
GO-CAM causal activity model. Organism: Mus musculus.

Annotated activities:
- A330069E16Rik has no recorded molecular function [GO_REF:0000015]
- A330069E16Rik acts causally upstream of or within response to wounding [PMID 24917243]
Other statements:
- A330069E16Rik has no recorded location [GO_REF:0000015]